Rnf170, Tlr3 mouse PMID:31076723
Organism: Mus musculus
Type: Gene Ontology causal activity model
Gene products: Rnf170, Tlr3

Activities:
1. ubiquitin-like protein ligase binding, enabled by Tlr3 [PMID 31076723]
   occurs in: macrophage [PMID 31076723]
2. protein binding, enabled by Rnf170 [PMID 31076723]
   occurs in: macrophage [PMID 31076723]
3. activity of Rnf170 [PMID 31076723]
   is causally upstream of or within innate immune response [PMID 31076723]
4. activity of Rnf170 [PMID 31076723]
   is causally upstream of or within protein catabolic process [PMID 31076723]
5. activity of Rnf170 [PMID 31076723]
   is causally upstream of or within toll-like receptor 3 signaling pathway [PMID 31076723]
6. activity of Rnf170 [PMID 31076723]
   is causally upstream of or within protein K48-linked ubiquitination [PMID 31076723]
7. activity of Rnf170 [PMID 31076723]
   is causally upstream of or within proteasomal protein catabolic process [PMID 31076723]
8. ubiquitin protein ligase activity, enabled by Rnf170 [PMID 31076723]